Organism: Escherichia coli str. K-12 substr. MG1655
Source: RegPrecise 3 (part 2 of 2)
Regulator type: Transcription factor
Regulation mode: activator (repressor)
Size: 473 genes in 245 operons
Method: comparative genomics reconstruction; positions are relative to the first gene's start codon

Regulated operons:
- rhaT. Site: AGATGTGAAGCAAATCACCCAC at -145 (score 4.1). Genes: rhaT (b3907): L-rhamnose-proton symport.
- rnk. Site: GAATGTGACGCAAATCACTTCA at -140 (score 3.8). Genes: rnk (b0610): Regulator of nucleoside diphosphate kinase.
- sdaC-sdaB. Site: ATTTGAGATCAAGATCACTGAT at -179 (score 4.2). Genes: sdaC (b2796): Serine transporter; sdaB (b2797): L-serine dehydratase 1.
- serA. Site: TTTGGTGACATGTGTCACGCTT at -210 (score 4.1). Genes: serA (b2913): D-3-phosphoglycerate dehydrogenase.
- setB. Site: AAGTTTGATGTGCTGCACAATT at -211 (score 4.6). Genes: setB (b2170): Sugar efflux transporter B.
- sodA. Site: GTGGGTGATTTGCTTCACATCT at -161 (score 3.8). Genes: sodA (b3908): Manganese superoxide dismutase (EC 1.15.1.1).
- spr. Site: TTTTGTGCGTTAGTCCACAGAT at -130 (score 4.1). Genes: spr (b2175): predicted peptidase, outer membrane lipoprotein.
- srlA-srlE-srlB-srlD-srlM-srlR-srlQ. Site: TTTTGCGATCAAAATAACACTT at -93 (score 4.4). Genes: srlA (b2702): PTS system, glucitol/sorbitol-specific IIC component (EC 2.7.1.69); srlE (b2703): PTS system, glucitol/sorbitol-specific IIB component and second of two IIC components (EC 2.7.1.69); srlB (b2704): PTS system, glucitol/sorbitol-specific IIA component (EC 2.7.1.69); srlD (b2705): Sorbitol-6-phosphate 2-dehydrogenase (EC 1.1.1.140); srlM (b2706): DNA-binding transcriptional activator of glucitol operon; srlR (b2707): Transcriptional repressor for glucitol operon, DeoR family; srlQ (b2708): Glucitol operon SrlQ protein.
- talA-tktB. Sites: TTTTTTGATGCGTTTAGCGAAA at -83 (score 4); AAGTGTGAATTAACGCACTCAT at -53 (score 3.9). Genes: talA (b2464): Transaldolase (EC 2.2.1.2); tktB (b2465): Transketolase (EC 2.2.1.1).
- tdcA-tdcB-tdcC-tdcD-tdcE-yhaR-tdcG. Sites: TGATGTTATCGCCATAAAATAT at -225 (score 4); ATTTGTGAGTGGTCGCACATAT at -82 (score 4.7). Genes: tdcA (b3118): Threonine catabolic operon transcriptional activator TdcA; tdcB (b3117): Threonine dehydratase, catabolic (EC 4.3.1.19); tdcC (b3116): L-threonine/L-serine permease; tdcD (b3115): Propionate kinase (EC 2.7.2.15) / Acetate kinase (EC 2.7.2.1); tdcE (b3114): 2-ketobutyrate formate-lyase (EC 2.3.1.-) / Pyruvate formate-lyase (EC 2.3.1.54); yhaR (b3113): Hypothetical protein TdcF in cluster with anaerobic degradation of L-threonine to propionate; tdcG (b4471): Predicted L-serine dehydratase (EC 4.3.1.17) TdcG.
- tesB. Site: AAGTGTGGCACACATCACGCAT at -138 (score 3.9). Genes: tesB (b0452): Acyl-CoA thioesterase II (EC 3.1.2.-).
- thrL-thrA-thrB-thrC. Site: TTTATTGACTTAGGTCACTAAA at -83 (score 3.8). Genes: thrL (b0001): Thr operon leader peptide; thrA (b0002): Aspartokinase (EC 2.7.2.4) / Homoserine dehydrogenase (EC 1.1.1.3); thrB (b0003): Homoserine kinase (EC 2.7.1.39); thrC (b0004): Threonine synthase (EC 4.2.3.1).
- treB-treC. Site: AATTGTGATCTTCGCTGCGTTT at -101 (score 3.8). Genes: treB (b4240): PTS system, trehalose-specific IIB component (EC 2.7.1.69) / PTS system, trehalose-specific IIC component (EC 2.7.1.69); treC (b4239): Trehalose-6-phosphate hydrolase (EC 3.2.1.93).
- tsx. Sites: TTTTGTTACTCTGCTTACATCA at -250 (score 3.7); AACTGTGAAACGAAACATATTT at -129 (score 3.9). Genes: tsx (b0411): Nucleoside-specific channel-forming protein Tsx precursor.
- udp. Sites: TTATGTGATTTGCATCACTTTT at -144 (score 5.2); CATGGTGATGAGTATCACGAAA at -92 (score 4.2). Genes: udp (b3831): Uridine phosphorylase (EC 2.4.2.3).
- ushA. Site: ATTTGTGATTATTACCAGACTA at -174 (score 4). Genes: ushA (b0480): UDP-sugar hydrolase (EC 3.6.1.45); 5'-nucleotidase (EC 3.1.3.5).
- uxaC-uxaA. Sites: AAAGGTGAGAGCCATCACAAAT at -232 (score 4.5); TTTATTGATCTAACTCACGAAA at -110 (score 4.4). Genes: uxaC (b3092): Uronate isomerase (EC 5.3.1.12); uxaA (b3091): Altronate hydrolase (EC 4.2.1.7).
- uxuA-uxuB. Sites: TGTTGCGATGAATGTCACATCC at -271 (score 3.8); TCTTGTGATGTGGTTAACCAAT at -186 (score 4.5). Genes: uxuA (b4322): Mannonate dehydratase (EC 4.2.1.8); uxuB (b4323): D-mannonate oxidoreductase (EC 1.1.1.57).
- xylA-xylB. Sites: ATTTATGACCGAGATCTTACTT at -224 (score 3.9); TTTTGCGAGCGAGCGCACACTT at -134 (score 4.2). Genes: xylA (b3565): Xylose isomerase (EC 5.3.1.5); xylB (b3564): Xylulose kinase (EC 2.7.1.17).
- xylF-xylG-xylH-xylR. Sites: AAGTGTGCGCTCGCTCGCAAAA at -253 (score 4.2); AAGTAAGATCTCGGTCATAAAT at -163 (score 3.7). Genes: xylF (b3566): Xylose ABC transporter, periplasmic xylose-binding protein XylF; xylG (b3567): D-xylose transport ATP-binding protein XylG; xylH (b3568): Xylose ABC transporter, permease protein XylH; xylR (b3569): Xylose activator XylR (AraC family).
- yadI. Site: AGTTTTGACGGCTATCACCCTT at -70 (score 4.1). Genes: yadI (b0129): predicted PTS Enzyme IIA.
- cdaR. Site: ATCTGTGAACTTCACCACAACT at -109 (score 3.9). Genes: cdaR (b0162): carbohydrate diacid regulator.
- yahN. Site: CTTTGTGATCTCTCTCGCACCC at -41 (score 3.9). Genes: yahN (b0328): putative transport protein.
- ybaY. Site: ATGCGTGATGTGTGCCACACTT at -101 (score 4.3). Genes: ybaY (b0453): Glycoprotein-polysaccharide metabolism.
- ybeD-lipB. Site: AAGTGTAATTTCCGTCCCCATA at -94 (score 3.6). Genes: ybeD (b0631): hypothetical protein; lipB (b0630): Octanoate-[acyl-carrier-protein]-protein-N-octanoyltransferase.
- ybhP-ybhO-ybhN. Site: TTTTGTGACGCCGACTACACTA at -56 (score 4.2). Genes: ybhP (b0790): hypothetical protein; ybhO (b0789): Cardiolipin synthetase (EC 2.7.8.-); ybhN (b0788): hypothetical protein.
- ybhQ. Site: TAGTGTAGTCGGCGTCACAAAA at -98 (score 3.9). Genes: ybhQ (b0791): putative inner membrane protein.
- ybiH-ybhG-ybhF-ybhS-ybhR. Site: TTTTGTGACGCAGCGCATAAAT at -123 (score 4.5). Genes: ybiH (b0796): putative transcriptional regulator; ybhG (b0795): hypothetical protein; ybhF (b0794): ABC transporter-related protein; ybhS (b0793): ABC-2 type transporter; ybhR (b0792): ABC-2 type transporter.
- ybiS. Site: AAATGTGATTTCGTACACATCT at -116 (score 4.7). Genes: ybiS (b0819): hypothetical protein.
- ybiT. Site: AGATGTGTACGAAATCACATTT at -124 (score 4.4). Genes: ybiT (b0820): ABC transporter ATP-binding protein.
- ycaD. Site: AAATTTGAACTTCCTCACGGTT at -29 (score 4.2). Genes: ycaD (b0898): Hypothetical MFS-type transporter protein ycaD.
- ycdZ. Sites: AAATGTGTGCTCGATCTCATTC at -52 (score 4); ATGTGTGCTCGATCTCATTCAT at -50 (score 3.7). Genes: ycdZ (b1036): hypothetical protein.
- ycfQ. Site: AGATGTGATCTGGATCACATAC at -175 (score 5.3). Genes: ycfQ (b1111): hypothetical protein.
- ycfR. Sites: ATTAATGATTGTTATAAAAAAT at -114 (score 3.7); GTATGTGATCCAGATCACATCT at -87 (score 4.8). Genes: ycfR (b1112): hypothetical protein.
- ycgB. Site: TATGGTGAGCTGGCTCACATCT at -235 (score 4.4). Genes: ycgB (b1188): hypothetical protein.
- ychE. Site: TTACGTGATCCAAATCAAATTT at -257 (score 5.1). Genes: ychE (b1242): putative channel protein.
- ychH. Site: AATTGTGATCACGCCCGCACAT at -105 (score 4.5). Genes: ychH (b1205): membrane protein.
- ydcH. Site: AAACACGATCCCGCTCGCATTT at -96 (score 3.9). Genes: ydcH (b1426): hypothetical protein.
- ydcI. Site: TTTTGCAATCAAGTTATCATAA at -71 (score 3.7). Genes: ydcI (b1422): putative transcriptional regulators, LysR family.
- ydcL. Site: GGATGTGAAATTAATCACAGTA at -216 (score 4). Genes: ydcL (b1431): hypothetical protein.
- sotB. Site: AAACGCGATCCAGATCACAAAT at -94 (score 4.9). Genes: sotB (b1528): Probable sugar efflux transporter.
- ydgD. Site: TTATCTGATTTTACTCCCACTT at -93 (score 4). Genes: ydgD (b1598): hypothetical protein.
- ydhD. Site: ATATTTGAAATGCAACAAATAG at -132 (score 3.6). Genes: ydhD (b1654): hypothetical protein.
- ydhP. Site: TTTTGTGATTGCTGTCATGCTT at -73 (score 4.3). Genes: ydhP (b1657): hypothetical protein.
- tcyP. Site: ATATAAGAGCCAGCTCACAGTT at -90 (score 3.9). Genes: tcyP (b1729): L-cystine uptake protein TcyP.
- msrB-b1777. Site: AAATGTGATTTTCATCACGATT at -137 (score 5.2). Genes: msrB (b1778): methionine sulfoxide reductase B; b1777: conserved hypothetical protein.
- yeaQ. Site: CTCCGTGATGCTCGTCACAAAT at -98 (score 4.2). Genes: yeaQ (b1795): Transglycosylase associated protein.
- hexR. Site: AAATCTGACACTGATCATGTTA at -151 (score 3.9). Genes: hexR (b1853): Phosphogluconate repressor HexR, RpiR family.
- yecF. Site: AAATGTGACAAAAATTGACTTT at -260 (score 3.7). Genes: yecF (b1915): hypothetical protein.
- yegH. Site: AATTGTGACATTTGTCATACAA at -43 (score 4.6). Genes: yegH (b2063): putative membrane protein.
- yejG. Site: AAACGTGACCACGCCCGCAGAT at -158 (score 3.7). Genes: yejG (b2181): hypothetical protein.
- yfbV. Sites: ATTTATGATTAACATCATGCAC at -263 (score 3.6); AGTTGTGAATTTGCACAAATTT at -54 (score 4.1). Genes: yfbV (b2295): putative cytoplasmic protein.
- yfeO. Site: AATATCGATCTGGGTCACACAA at -109 (score 4.1). Genes: yfeO (b2389): Chloride channel protein.
- yffB-dapE. Site: GTATGTGATACACAGCAACATT at -246 (score 3.8). Genes: yffB (b2471): FIG138056: a glutathione-dependent thiol reductase; dapE (b2472): N-succinyl-L,L-diaminopimelate desuccinylase (EC 3.5.1.18).
- raiA. Site: TTATGAGATTTTCATCACACAT at -81 (score 4.8). Genes: raiA (b2597): stationary phase translation inhibitor and ribosome stability factor.
- grcA. Site: TTTATTGATTTAAATCAAAGAT at -125 (score 4.2). Genes: grcA (b2579): Autonomous glycyl radical cofactor.
- ygbI. Sites: TTGTTTGATATTGTGAATATAA at -166 (score 3.7); TATGGTGATCTGATTCACATAA at -127 (score 5.2). Genes: ygbI (b2735): Hypothetical transcriptional regulator ygbI.
- ygbJ-ygbK. Site: TTATGTGAATCAGATCACCATA at -90 (score 4.9). Genes: ygbJ (b2736): D-beta-hydroxybutyrate dehydrogenase (EC 1.1.1.30); ygbK (b2737): hypothetical protein.
- yhaO-yhaM. Site: TTTTGTGATCTGCCGCAAATAG at -228 (score 4.6). Genes: yhaO (b3110): hypothetical protein; yhaM (b4470): hypothetical protein.
- elbB-mtgA. Sites: ATTTGTTACATGAATCAGTTAA at -91 (score 3.7); ATGTGTGATGCGTACCATTTTT at -69 (score 4). Genes: elbB (b3209): sigma cross-reacting protein 27A (SCRP-27A); mtgA (b3208): monofunctional biosynthetic peptidoglycan transglycosylase.
- yhcN. Site: TTTTGTGATATGGGTCACGAAA at -60 (score 5.1). Genes: yhcN (b3238): hypothetical protein.
- yhcR-aaeA-aaeB. Site: AAAAGTGATTTAGATCACATAA at -167 (score 5.4). Genes: yhcR (b3242): hypothetical protein; aaeA (b3241): p-hydroxybenzoic acid efflux system component; aaeB (b3240): p-hydroxybenzoic acid efflux system component.
- yhjE. Site: TTATGTGAAGCATTTCATAGAA at -155 (score 4.5). Genes: yhjE (b3523): Inner membrane metabolite transport protein YhjE.
- yiaK-yiaL-yiaM-yiaN-yiaO-lyxK-sgbH-sgbU-sgbE. Site: AAGTGTGCCGTAGTTCACGATC at -175 (score 4.1). Genes: yiaK (b3575): 3-dehydro-L-gulonate 2-dehydrogenase (EC 1.1.1.130); yiaL (b3576): Protein YiaL; yiaM (b3577): 2,3-diketo-L-gulonate TRAP transporter small permease protein yiaM; yiaN (b3578): predicted transporter; yiaO (b3579): 2,3-diketo-L-gulonate-binding periplasmic protein yiaO precursor; lyxK (b3580): L-xylulose/3-keto-L-gulonate kinase (EC 2.7.1.-); sgbH (b3581): 3-keto-L-gulonate 6-phosphate decarboxylase; sgbU (b3582): putative 3-hexulose-6-phosphate isomerase; sgbE (b3583): L-ribulose-5-phosphate 4-epimerase.
- yicG. Site: AATCGTGACAATGCGCACAAAT at -58 (score 4.4). Genes: yicG (b3646): Putative inner membrane protein.
- yidA. Site: ATTTTTGAGCGGAATCGCGTTA at -56 (score 4.1). Genes: yidA (b3697): Phosphatase YidA.
- yifB. Site: TTTTATGATGCGTTTAATAATT at -266 (score 4.2). Genes: yifB (b3765): magnesium chelatase family protein.
- yihV-yihW. Site: AAAATTGACAGCCGTCACTTTT at -76 (score 3.6). Genes: yihV (b3883): Fructokinase (EC 2.7.1.4); Sugar kinase YihV; yihW (b3884): DeoR-type transcriptional regulator YihW.
- yjcB. Site: AATTGTGATATAGTTCACAAAA at -149 (score 5.7). Genes: yjcB (b4060): hypothetical protein.
- yjfP. Site: AATTGTTACCTGGTACGCGATT at -139 (score 3.8). Genes: yjfP (b4190): putative hydrolase.
- cstA2-yjiX-yjiA. Site: ATATGTGATATGAATCACATAT at -231 (score 5.7). Genes: cstA2 (b4354): Carbon starvation protein A paralog; yjiX (b4353): hypothetical protein; yjiA (b4352): ATP-binding protein.
- yjjI-yjjW. Sites: CACTTCGATACACATCACAATT at -183 (score 3.9); TAATGCGATCTGGTTCAAATAA at -130 (score 5). Genes: yjjI (b4380): hypothetical protein; yjjW (b4379): predicted pyruvate formate lyase activating enzyme.
- mlc. Site: AAATGTGCTGTTAATCACATGC at -108 (score 4.1). Genes: mlc (b1594): ROK family transcriptional regulatory protein.
- yohJ-yohK. Site: TAATGTGATCGGTAGCACGTTT at -68 (score 4.9). Genes: yohJ (b2141): LrgA family protein; yohK (b2142): LrgB family protein.
- yqeF. Site: CTTTGTGATAAAAATCACTTTT at -91 (score 4.6). Genes: yqeF (b2844): Acetyl-CoA acetyltransferase (EC 2.3.1.9).
- yrdA. Site: TCCTGTGAAGTGTTTCACGTTG at -220 (score 3.8). Genes: yrdA (b3279): carbonic anhydrase, family 3.
- igaA. Sites: TTGTGCGATATCGGACACGCTT at -288 (score 3.6); TACTGTGATGTGCTTAATGATG at -123 (score 3.8). Genes: igaA (b3398): IgaA: a membrane protein that prevents overactivation of the Rcs regulatory system.
- ytfQ-ytfR-ytfT-yjfF. Site: AAGTGTGATGTAACGCAATCTG at -98 (score 3.7). Genes: ytfQ (b4227): Putative sugar ABC transport system, periplasmic binding protein YtfQ precursor; ytfR (b4485): Putative sugar ABC transport system, ATP-binding protein YtfR (EC 3.6.3.17); ytfT (b4230): Putative sugar ABC transport system, permease protein YtfT; yjfF (b4231): Putative sugar ABC transport system, permease protein YjfF.
- zwf. Site: TAACATGATCAGTGTCAGATTT at -208 (score 3.9). Genes: zwf (b1852): Glucose-6-phosphate 1-dehydrogenase (EC 1.1.1.49).
- folE-yeiB. Site: TTATGTGCGCCGCCTCACGCAC at -101 (score 3.8). Genes: folE (b2153): GTP cyclohydrolase I; yeiB (b2152): conserved inner membrane protein.
- ebgA-ebgC. Site: TTTCGTGATCCAGTTAAAGTAA at -129 (score 4.3). Genes: ebgA (b3076): cryptic beta-D-galactosidase, alpha subunit; ebgC (b3077): cryptic beta-D-galactosidase, beta subunit.
- pdhR-aceE-aceF. Sites: AAACGTTATATATGTCAAGTTG at -156 (score 3.7); AAATGTGCACAGTTTCATGATT at -131 (score 3.8). Genes: pdhR (b0113): Transcriptional repressor for pyruvate dehydrogenase complex; aceE (b0114): Pyruvate dehydrogenase E1 component (EC 1.2.4.1); aceF (b0115): Dihydrolipoamide acetyltransferase component of pyruvate dehydrogenase complex (EC 2.3.1.12).
- glgS. Sites: AATAGTTTCCTTGCTTACATTT at -225 (score 3.4); ATCTGTGTTAATAATAACACAG at -203 (score 3.4); AAGTGTGATCGGGGACAATATA at -124 (score 3.8). Genes: glgS (b3049): glycogen synthesis protein GlgS.
- argG. Site: TATAGTGATCCACGCCACATTT at -253 (score 4.6). Genes: argG (b3172): Argininosuccinate synthase (EC 6.3.4.5).
- adhE. Site: AAATTTGATTTGGATCACGTAA at -241 (score 5). Genes: adhE (b1241): Alcohol dehydrogenase (EC 1.1.1.1); Acetaldehyde dehydrogenase (EC 1.2.1.10).
- caiF. Site: AAGCAGGATTTAGCTCACACTT at -134 (score 3.8). Genes: caiF (b0034): transcriptional activator for carnitine metabolism.
- metK. Site: GAATGAGACACGATTCAAAAAA at -200 (score 3.6). Genes: metK (b2942): S-adenosylmethionine synthetase (EC 2.5.1.6).
- malI. Sites: TTTAGTGAGGCATAAATCACAT at -104 (score 3.4); TAGTGAGGCATAAATCACATTA at -102 (score 3.9); AAACGTTTTATCTGTCACATAA at -42 (score 3.9). Genes: malI (b1620): Maltose regulon regulatory protein MalI (repressor for malXY).
- galS. Sites: GATAACGATCTGGATCACATTC at -146 (score 3.5); TGCTGTGACTCGATTCACGAAG at -95 (score 3.9). Genes: galS (b2151): Mgl repressor and galactose ultrainduction factor GalS, HTH-type transcriptional regulator.
- gadB-gadC. Sites: TTTTATAAATGCGTTCAAAATA at -297 (score 3.6); TATTGTATTGTTTTTCAATGAA at -158 (score 3.3); ATTCGCGTAATATCTCACGATA at -128 (score 3.3). Genes: gadB (b1493): Glutamate decarboxylase (EC 4.1.1.15); gadC (b1492): predicted glutamate:gamma-aminobutyric acid antiporter.
- ubiG. Site: AACAATGACCGACATCGCATAA at -236 (score 3.8). Genes: ubiG (b2232): 3-demethylubiquinone-9 3-methyltransferase (EC 2.1.1.64).
- yeiT-yeiA. Site: ATTTGTGAATCTTTTCACAGTT at -112 (score 4.8). Genes: yeiT (b2146): predicted oxidoreductase; yeiA (b2147): putative oxidoreductase.
- azuC. Sites: TTATGTGATTTGTATCACATAA at -101 (score 5.7); TTTTGTGATGGTTGTCATATTA at -71 (score 4.9). Genes: azuC (b4663): hypothetical protein.
- paaA-paaB-paaC-paaD-paaE-paaF-paaG-paaH-paaI-paaJ-paaK. Sites: ATTTGTGATTTTACTTAACTAT at -97 (score 4.3); TTGTGTAACTTTCATAAAACAA at -76 (score 3.6); TGTTTTTAATTAATTCACGAAA at -45 (score 3.6). Genes: paaA (b1388): predicted multicomponent oxygenase/reductase subunit for phenylacetic acid degradation; paaB (b1389): predicted multicomponent oxygenase/reductase subunit for phenylacetic acid degradation; paaC (b1390): predicted multicomponent oxygenase/reductase subunit for phenylacetic acid degradation; paaD (b1391): predicted multicomponent oxygenase/reductase subunit for phenylacetic acid degradation; paaE (b1392): predicted multicomponent oxygenase/reductase subunit for phenylacetic acid degradation; paaF (b1393): enoyl-CoA hydratase-isomerase; paaG (b1394): enoyl-CoA hydratase; paaH (b1395): 3-hydroxybutyryl-CoA dehydrogenase; paaI (b1396): predicted thioesterase; paaJ (b1397): acetyl-CoA acetyltransferase; paaK (b1398): phenylacetyl-CoA ligase.
- sbmC. Site: GAGTGCGAGTCTGCTCGCATAA at -93 (score 3.5). Genes: sbmC (b2009): DNA gyrase inhibitor.
- serC-aroA. Site: TTGTGTGATGCAAGCCACATTT at -155 (score 4.8). Genes: serC (b0907): Phosphoserine aminotransferase (EC 2.6.1.52); aroA (b0908): 5-Enolpyruvylshikimate-3-phosphate synthase (EC 2.5.1.19).
- prpR. Site: ATATGCGTTTCAGTTAACGTTT at -107 (score 3.7). Genes: prpR (b0330): Propionate catabolism operon regulatory protein PrpR.
- lpdA. Site: AATTGTTAACAATTTTGTAAAA at -224 (score 3.3). Genes: lpdA (b0116): Dihydrolipoamide dehydrogenase of pyruvate dehydrogenase complex (EC 1.8.1.4) @ Dihydrolipoamide dehydrogenase (EC 1.8.1.4).
- ppdD-pulE. Site: CTTCGTAACGCCTCGCAAATTT at -145 (score 3.2). Genes: ppdD (b0108): predicted major pilin subunit; pulE (b0107): conserved protein with nucleoside triphosphate hydrolase domain.
- acnB. Site: TTTTGTAAACAGATTAACACCT at -144 (score 3.5). Genes: acnB (b0118): Aconitate hydratase 2 (EC 4.2.1.3).
- uidA-uidB-uidC. Sites: TAATGCGATCTATATCACGCTG at -181 (score 4.5); TTTTTTGATCGCGGTGTCAGTT at -140 (score 3.4). Genes: uidA (b1617): Beta-glucuronidase (EC 3.2.1.31); uidB (b1616): Glucuronide transporter UidB; uidC (b1615): outer membrane porin protein.
- paaN. Sites: TTTCGTGAATTAATTAAAAACA at -261 (score 3.6); AACTGTGACGGATTTCGCACCC at -175 (score 3.7); AGTTGCTATACAGATCGCATAG at -109 (score 3.8). Genes: paaN (b1387): Phenylacetic acid degradation protein PaaN, ring-opening aldehyde dehydrogenase (EC 1.2.1.3).
- prpB. Site: AAACGTTAACTGAAACGCATAT at -153 (score 3.7). Genes: prpB (b0331): Methylisocitrate lyase (EC 4.1.3.30).
- lsrR-ydeV. Site: AACTGTGGTTGCCATCACAGAT at -87 (score 4.1). Genes: lsrR (b1512): LsrR, transcriptional repressor of lsr operon; ydeV (b1511): putative kinase.
- trg. Site: TTGCGTGCTGTTTTCCAGAATT at -201 (score 3.4). Genes: trg (b1421): Methyl-accepting chemotaxis protein III (ribose and galactose chemoreceptor protein).
- gdhA. Site: TTTCTTGCTTACCGTCACATTC at -106 (score 3.5). Genes: gdhA (b1761): NADP-specific glutamate dehydrogenase (EC 1.4.1.4).
- csgD-csgE-csgF-csgG. Sites: TTTAGTTACATGTTTAACACTT at -201 (score 3.9); TAGTTTTATATTTTACCCATTT at -134 (score 3.3). Genes: csgD (b1040): DNA-binding transcriptional activator in two-component regulatory system; csgE (b1039): hypothetical protein; csgF (b1038): hypothetical protein; csgG (b1037): outer membrane lipoprotein.
- hupB. Site: AATAGTGACCTCGCGCAAAATG at -213 (score 3.9). Genes: hupB (b0440): HU, DNA-binding transcriptional regulator, beta subunit.
- fepA-entD. Site: AGTTGCAATTCGTGGCAAAAAT at -36 (score 3.2). Genes: fepA (b0584): iron-enterobactin outer membrane transporter; entD (b0583): 4'-phosphopantetheinyl transferase (EC 2.7.8.-) [enterobactin] siderophore.
- cyaA. Site: AGGTGTTAAATTGATCACGTTT at -172 (score 4). Genes: cyaA (b3806): Adenylate cyclase (EC 4.6.1.1).
- tnaC-tnaA-tnaB. Site: GATTGTGATTCGATTCACATTT at -94 (score 5). Genes: tnaC (b3707): tryptophanase leader peptide; tnaA (b3708): Tryptophanase (EC 4.1.99.1); tnaB (b3709): Low affinity tryptophan permease.
- uhpT. Site: AAGCGTGATGCATCTCACCTTT at -145 (score 4.8). Genes: uhpT (b3666): Hexose phosphate transport protein UhpT.
- idnK. Sites: ATTTGTGATGAAGATCACGTCA at -157 (score 4.8); TAACGTGATGTGCCTTGTAATT at -107 (score 4). Genes: idnK (b4268): D-gluconate kinase, thermosensitive.
- yhfA. Site: TAATGTGACGTCCTTTGCATAC at -187 (score 4.2). Genes: yhfA (b3356): hypothetical protein.
- aldB. Site: ATTCGTGATAGCTGTCGTAAAG at -94 (score 3.7). Genes: aldB (b3588): Aldehyde dehydrogenase B (EC 1.2.1.22).
- yiaJ. Site: GATCGTGAACTACGGCACACTT at -47 (score 3.7). Genes: yiaJ (b3574): Hypothetical transcriptional regulator yiaJ, IclR family.
- ugpB-ugpA-ugpE-ugpC-ugpQ. Site: ATCCGTGCCCCATCTCCCATTT at -182 (score 3.6). Genes: ugpB (b3453): Glycerol-3-phosphate ABC transporter, periplasmic glycerol-3-phosphate-binding protein (TC 3.A.1.1.3); ugpA (b3452): SN-glycerol-3-phosphate transport system permease protein UgpA (TC 3.A.1.1.3); ugpE (b3451): SN-glycerol-3-phosphate transport system permease protein UgpE (TC 3.A.1.1.3); ugpC (b3450): SN-glycerol-3-phosphate transport ATP-binding protein UgpC (TC 3.A.1.1.3); ugpQ (b3449): Glycerophosphoryl diester phosphodiesterase (EC 3.1.4.46).
- gntT. Site: TAATATGACCAACCTCTCATAA at -236 (score 4.3). Genes: gntT (b3415): gluconate transporter.
- nirB-nirD-nirC. Sites: AAAATTTATACAAATCAGCAAT at -124 (score 3.2); GAATTTGATTTACATCAATAAG at -76 (score 3.4). Genes: nirB (b3365): nitrite reductase (NAD(P)H) subunit; nirD (b3366): nitrite reductase small subunit; nirC (b3367): nitrite transporter NirC.
- ulaA-ulaB-ulaC-ulaD-ulaE-ulaF. Sites: ATTTGCGGGTCGCGTCACATTT at -124 (score 3.8); TGTTGTGATTACTTTTGAAAAT at -87 (score 3.8). Genes: ulaA (b4193): Ascorbate-specific PTS system, EIIC component; ulaB (b4194): Ascorbate-specific PTS system, EIIB component (EC 2.7.1.69); ulaC (b4195): Ascorbate-specific PTS system, EIIA component (EC 2.7.1.-); ulaD (b4196): 3-keto-L-gulonate-6-phosphate decarboxylase UlaD (EC 4.1.1.85) (L-ascorbate utilization protein D); ulaE (b4197): L-ribulose-5-phosphate 3-epimerase UlaE (EC 5.1.3.22) (L-ascorbate utilization protein E); ulaF (b4198): L-ribulose-5-phosphate 4-epimerase UlaF (EC 5.1.3.4) (L-ascorbate utilization protein F).
- dcuB. Site: GACTGTGATCTATTCAGCAAAA at -53 (score 3.5). Genes: dcuB (b4123): C4-dicarboxylate transporter DcuB.
- proP. Site: ATGTGTGAAGTTGATCACAAAT at -227 (score 5.1). Genes: proP (b4111): L-Proline/Glycine betaine transporter ProP.
- aceB-aceA. Site: AATTGTTTTTGATTTTGCATTT at -117 (score 3.6). Genes: aceB (b4014): malate synthase A; aceA (b4015): isocitrate lyase.
- zraS-zraR. Site: TTTCGTGTTCCGTTTCATGGTT at -255 (score 3.6). Genes: zraS (b4003): Sensory histidine kinase in two-component regulatory system with ZraR; zraR (b4004): Response regulator of zinc sigma-54-dependent two-component system.
- hupA. Site: AAACGTGATTTAACGCCTGATT at -179 (score 3.4). Genes: hupA (b4000): DNA-binding protein HU-alpha (HU-2).
- mtlA-mtlD-mtlR. Sites: TTTTGTGATGAACGTCACGTCA at -206 (score 4.5); TTATGTGATTGATATCACACAA at -162 (score 5.4); TTCAGTGCCAGATTTCGCAGTA at -113 (score 3.3). Genes: mtlA (b3599): PTS system, mannitol-specific IIC component (EC 2.7.1.69) / PTS system, mannitol-specific IIB component (EC 2.7.1.69) / PTS system, mannitol-specific IIA component (EC 2.7.1.69); mtlD (b3600): Mannitol-1-phosphate 5-dehydrogenase (EC 1.1.1.17); mtlR (b3601): Mannitol operon repressor.

Regulon: Crp regulon
Biological process: Carbon catabolism
Effector: Cyclic 3',5'-AMP
Regulator family: CRP
Regulator locus tag: b3357
Regulog: Crp - Enterobacteriales
